MNXR164775: very-long-chain 3-oxoacyl-CoA synthase

Reaction: (15Z)-tetracosenoyl-CoA + malonyl-CoA + H(+) = CO2 + CoA + 3-oxo-(17Z)-hexacosenoyl-CoA
Mass and charge balanced.
Compounds:
- (15Z)-tetracosenoyl-CoA (MNXM1103643; chebi:74128), C45H76N7O17P3S, charge -4, SMILES CCCCCCCC/C=C\CCCCCCCCCCCCCC(=O)SCCNC(=O)CCNC(=O)[C@H](O)C(C)(C)COP(=O)([O-])OP(=O)([O-])OC[C@H]1O[C@@H](N2C=NC3=C2N=CN=C3N)[C@H](O)[C@@H]1OP(=O)([O-])[O-]
- malonyl-CoA (MNXM1106093; chebi:57384), C24H33N7O19P3S, charge -5, SMILES CC(C)(COP(=O)([O-])OP(=O)([O-])OC[C@H]1O[C@@H](N2C=NC3=C2N=CN=C3N)[C@H](O)[C@@H]1OP(=O)([O-])[O-])[C@@H](O)C(=O)NCCC(=O)NCCSC(=O)CC(=O)[O-]
- H(+) (MNXM1; mnx:PROTON), H, charge 1, SMILES [H+]
- CO2 (MNXM13; chebi:16526), CO2, charge 0, SMILES O=C=O
- CoA (MNXM727276; chebi:57287), C21H32N7O16P3S, charge -4, SMILES CC(C)(COP(=O)([O-])OP(=O)([O-])OC[C@H]1O[C@@H](N2C=NC3=C2N=CN=C3N)[C@H](O)[C@@H]1OP(=O)([O-])[O-])[C@@H](O)C(=O)NCCC(=O)NCCS
- 3-oxo-(17Z)-hexacosenoyl-CoA (MNXM819351; chebi:232759), C47H78N7O18P3S, charge -4, SMILES CCCCCCCC/C=C\CCCCCCCCCCCCCC(=O)CC(=O)SCCNC(=O)CCNC(=O)[C@H](O)C(C)(C)COP(=O)([O-])OP(=O)([O-])OC[C@H]1O[C@@H](N2C=NC3=C2N=CN=C3N)[C@H](O)[C@@H]1OP(=O)([O-])[O-]
EC numbers: 2.3.1.199 (very-long-chain 3-oxoacyl-CoA synthase)

The same reaction in each source database:
- MetaCyc RXN-20383: malonyl-CoA + (15Z)-tetracosenoyl-CoA + H+ => (17Z)-3-oxohexacosenoyl-CoA + CO2 + coenzyme A
